Organism: Arthrobacter sp. (strain FB24)

Member: Phosphoenolpyruvate carboxykinase [GTP], gene pckG (Arth_0667), UniProt A0JSP6, EC 4.1.1.32
  oxaloacetate + GTP = phosphoenolpyruvate + GDP + CO2 [RHEA:10388]
  Cofactors: Mn(2+)
  Location: Cytoplasm
  Function: Catalyzes the conversion of oxaloacetate (OAA) to phosphoenolpyruvate (PEP), the rate-limiting step in the metabolic pathway that produces glucose from lactate and other precursors derived from the citric acid cycle.
  Evidence for the pathway: by sequence model

Pathway: gluconeogenesis (carbohydrate biosynthesis) in Arthrobacter sp. (strain FB24).
